Pathway: Secondary metabolite biosynthesis
Organism: Lecanicillium sp

Class: Secondary metabolite biosynthesis

Member: Fatty acid hydroxylase vlmA, gene vlmA, UniProt A0A024FA41, EC 1.-.-.-
  Location: Membrane; Multi-pass membrane protein
  Function: Fatty acid hydroxylase; part of the gene cluster that mediates the biosynthesis of verlamelin, a lipopeptide that exhibits antifungal activity against plant pathogenic fungi (PubMed:24848421). Verlamelin is a cyclic hexadepsipeptide and is bridged by ester bonding between a 5-hydroxytetradecanoic acid moiety and a carboxyl group on the terminal Val of amide-bonded tetradecanoyl-hexapeptide D-allo-Thr-D-Ala-L-Pro-L-Gln-D-Tyr-L-Val (PubMed:24848421). VlmA and vlmB are altogether regarded as essential components in the biosynthesis of 5-hydroxytetradecanoic acid (PubMed:24848421). VlmA catalyzes the hydroxylation at position C5 of tetradecanoic acid produced in primary metabolism, while the precise function of vlmB still remains to be solved (PubMed:24848421). To be loaded onto the waiting NRPS, 5-hydroxytetradecanoic acid is activated in the form of acyladenylate by the AMP-dependent ligase vlmC (PubMed:24848421). VlmS seems to accept the fatty-acyl intermediate onto the initial module to further elongate amino acid residues by the downstream modules (PubMed:24848421). In addition, in the last module at its C-terminus, vlmS contains a surplus condensation (C) domain that may be involved in cyclization, the last step to form verlamelin (PubMed:24848421).
  Evidence for the pathway: experimental (PMID:24848421)
Member: Verlamelin biosynthesis protein B, gene vlmB, UniProt A0A024F8Y4
  Function: Part of the gene cluster that mediates the biosynthesis of verlamelin, a lipopeptide that exhibits antifungal activity against plant pathogenic fungi (PubMed:24848421). Verlamelin is a cyclic hexadepsipeptide and is bridged by ester bonding between a 5-hydroxytetradecanoic acid moiety and a carboxyl group on the terminal Val of amide-bonded tetradecanoyl-hexapeptide D-allo-Thr-D-Ala-L-Pro-L-Gln-D-Tyr-L-Val (PubMed:24848421). VlmA and vlmB are altogether regarded as essential components in the biosynthesis of 5-hydroxytetradecanoic acid (PubMed:24848421). VlmA catalyzes the hydroxylation at position C5 of tetradecanoic acid produced in primary metabolism, while the precise function of vlmB still remains to be solved (PubMed:24848421). To be loaded onto the waiting NRPS, 5-hydroxytetradecanoic acid is activated in the form of acyladenylate by the AMP-dependent ligase vlmC (PubMed:24848421). VlmS seems to accept the fatty-acyl intermediate onto the initial module to further elongate amino acid residues by the downstream modules (PubMed:24848421). In addition, in the last module at its C-terminus, vlmS contains a surplus condensation (C) domain that may be involved in cyclization, the last step to form verlamelin (PubMed:24848421).
  Evidence for the pathway: experimental (PMID:24848421)
Member: AMP-dependent ligase vlmC, gene vlmC, UniProt A0A024F9J0, EC 6.3.2.-
  Function: AMP-dependent ligase; part of the gene cluster that mediates the biosynthesis of verlamelin, a lipopeptide that exhibits antifungal activity against plant pathogenic fungi (PubMed:24848421). Verlamelin is a cyclic hexadepsipeptide and is bridged by ester bonding between a 5-hydroxytetradecanoic acid moiety and a carboxyl group on the terminal Val of amide-bonded tetradecanoyl-hexapeptide D-allo-Thr-D-Ala-L-Pro-L-Gln-D-Tyr-L-Val (PubMed:24848421). VlmA and vlmB are altogether regarded as essential components in the biosynthesis of 5-hydroxytetradecanoic acid (PubMed:24848421). VlmA catalyzes the hydroxylation at position C5 of tetradecanoic acid produced in primary metabolism, while the precise function of vlmB still remains to be solved (PubMed:24848421). To be loaded onto the waiting NRPS, 5-hydroxytetradecanoic acid is activated in the form of acyladenylate by the AMP-dependent ligase vlmC (PubMed:24848421). VlmS seems to accept the fatty-acyl intermediate onto the initial module to further elongate amino acid residues by the downstream modules (PubMed:24848421). In addition, in the last module at its C-terminus, vlmS contains a surplus condensation (C) domain that may be involved in cyclization, the last step to form verlamelin (PubMed:24848421).
  Evidence for the pathway: experimental (PMID:24848421)
Member: Nonribosomal peptide synthetase vlms, gene vlmS, UniProt A0A024F910, EC 6.3.2.-
  Function: Nonribosomal peptide synthetase; part of the gene cluster that mediates the biosynthesis of verlamelin, a lipopeptide that exhibits antifungal activity against plant pathogenic fungi (PubMed:24848421). Verlamelin is a cyclic hexadepsipeptide and is bridged by ester bonding between a 5-hydroxytetradecanoic acid moiety and a carboxyl group on the terminal Val of amide-bonded tetradecanoyl-hexapeptide D-allo-Thr-D-Ala-L-Pro-L-Gln-D-Tyr-L-Val (PubMed:24848421). VlmA and vlmB are altogether regarded as essential components in the biosynthesis of 5-hydroxytetradecanoic acid (PubMed:24848421). VlmA catalyzes the hydroxylation at position C5 of tetradecanoic acid produced in primary metabolism, while the precise function of vlmB still remains to be solved (PubMed:24848421). To be loaded onto the waiting NRPS, 5-hydroxytetradecanoic acid is activated in the form of acyladenylate by the AMP-dependent ligase vlmC (PubMed:24848421). VlmS seems to accept the fatty-acyl intermediate onto the initial module to further elongate amino acid residues by the downstream modules (PubMed:24848421). In addition, in the last module at its C-terminus, vlmS contains a surplus condensation (C) domain that may be involved in cyclization, the last step to form verlamelin (PubMed:24848421).
  Evidence for the pathway: experimental (PMID:24848421)
